Regulon: FadR regulon
Species: Shewanella sediminis HAW-EB3
Database: RegPrecise 3
Biological process: Fatty acid degradation
Effector: Palmitoyl-CoA; Oleoyl-CoA
Regulator family: GntR/Others
Regulator locus tag: Ssed_2512
Regulog: FadR - Shewanellaceae
Regulator type: Transcription factor
Regulation mode: repressor (activator)
Size: 6 genes in 5 operons
Method: comparative genomics reconstruction; positions are relative to the first gene's start codon

Regulated operons:
- fadL. Site: GTCTGGTCGGAGTTGTT at -126 (score 4.4). Genes: fadL (Ssed_1618): Long-chain fatty acid transport protein.
- fadI-fadJ. Site: TGATGGTCAGACCTGTT at -129 (score 4.9). Genes: fadI (Ssed_1628): FadI component of anaerobic fatty acid oxidation complex; fadJ (Ssed_1629): FadJ component of anaerobic fatty acid oxidation complex.
- SO0572. Site: CTCTGGACAGACCAGTT at -34 (score 4.5). Genes: SO0572 (Ssed_0623): Enoyl-CoA hydratase (EC 4.2.1.17).
- fadR. Site: CTCTGGTATGATCAGTG at -55 (score 3.4). Genes: fadR (Ssed_2512): Transcriptional regulator for fatty acid degradation FadR, GntR family.
- fadE. Site: CACAGGTCTGACCACAA at -93 (score 4.2). Genes: fadE (Ssed_1999): Acyl-CoA dehydrogenase, short-chain specific (EC 1.3.99.2).
